PRE9 (SGD:S000003367)
GO-CAM causal activity model. Organism: Saccharomyces cerevisiae S288C.

Annotated activities:
- PRE9 has no recorded molecular function [no data found: GO_REF:0000015]
- PRE9 acts in proteasome core complex assembly [mutant phenotype: PMID 14739934]
- PRE9 acts in proteasome-mediated ubiquitin-dependent protein catabolic process [direct assay: PMID 11545745]
- PRE9 acts in proteasomal ubiquitin-independent protein catabolic process [direct assay: PMID 19162040]
Other statements:
- PRE9 (located in proteasome storage granule) [direct assay: PMID 18504300]
- PRE9 (part of proteasome core complex, alpha-subunit complex) [direct assay: PMID 9087403]